Reaction: Ethanol + PQQ <-> Acetaldehyde + PQQH2 (SABIO-RK)

Methylacidiphilum fumariolicum: alcohol dehydrogenase (cytochrome c) (EC 1.1.2.8), xoxF (I0JWN7). Source: Rare earth metals are essential for methanotrophic life in volcanic mudpots (PMID 24034209).
  Ethanol + PQQ => PQQH2 + Acetaldehyde; rate law Michaelis-Menten; pH 7, 40 °C; Km(Ethanol) 3e-06 M, concentration(Ethanol) 0 to 7e-05 M
Methylobacterium extorquens: With other acceptors (EC 1.1.99), exaF (C5AXV8). Source: Pyrroloquinoline Quinone Ethanol Dehydrogenase in Methylobacterium extorquens AM1 Extends Lanthanide-Dependent Metabolism to Multicarbon Substrates (PMID 27573017).
  Ethanol + PQQ => PQQH2 + Acetaldehyde; cofactor La3+; rate law Michaelis-Menten; pH 9, 30 °C; Vmax 0.0001067 katal g^-1, concentration(La3+) 0.0001 M, kcat/Km(Ethanol) 1.45e+07 M^-1 s^-1, Km(Ethanol) 9e-07 M, concentration(PQQ) 0.01 M, concentration(unknown compound) 0.0035 to 0.03 mg/ml, concentration(Ethanol) 0 to 6e-05 M
Pseudomonas putida: alcohol dehydrogenase (cytochrome c) (EC 1.1.2.8), pedH (Q88JH0). Source: Functional Role of Lanthanides in Enzymatic Activity and Transcriptional Regulation of Pyrroloquinoline Quinone-Dependent Alcohol Dehydrogenases in Pseudomonas putida KT2440 (PMID 28655819).
  PQQ + Ethanol => PQQH2 + Acetaldehyde; cofactor Pr3+; rate law Michaelis-Menten; recombinant; pH 8, 30 °C; concentration(Ethanol) 0 to 0.01 M, concentration(unknown compound) 0.0025 to 0.02 mg/ml, concentration(Pr3+) 1e-06 M, Vmax 0.0001767 ± 6.667e-06 katal g^-1, Km(Ethanol) 0.000177 ± 3.1e-05 M, concentration(PQQ) 1e-06 M, kcat/Km(Ethanol) 6.6e+04 ± 1.2e+04 M^-1 s^-1
Pseudomonas putida: alcohol dehydrogenase (cytochrome c) (EC 1.1.2.8), pedE (Q88JH5). Source: Functional Role of Lanthanides in Enzymatic Activity and Transcriptional Regulation of Pyrroloquinoline Quinone-Dependent Alcohol Dehydrogenases in Pseudomonas putida KT2440 (PMID 28655819).
  Ethanol + PQQ => PQQH2 + Acetaldehyde; cofactor Ca2+; rate law Michaelis-Menten; recombinant; pH 8, 30 °C; kcat/Km(Ethanol) 8.1e+04 ± 1.8e+04 M^-1 s^-1, concentration(Ethanol) 0 to 0.01 M, Km(Ethanol) 8.5e-05 ± 1.8e-05 M, concentration(PQQ) 5e-05 M, concentration(unknown compound) 0.0025 to 0.02 mg/ml, concentration(Ca2+) 0.001 M, Vmax 0.0001017 ± 5e-06 katal g^-1